Mitochondrial isocitrate dehydrogenase complex (NAD+)
Organism: Rattus norvegicus
Complex Portal accession: CPX-557
Also called: Isocitrate dehydrogenase (NAD+) holoenzyme; NAD-dependent isocitrate dehydrogenase; Isocitrate dehydrogenase holoenzyme; threo-Ds-isocitrate:NAD+ oxidoreductase (decarboxylating); IDH; beta-ketoglutaric-isocitric carboxylase; nicotinamide adenine dinucleotide isocitrate dehydrogenase; NAD isocitrate dehydrogenase; NAD isocitric dehydrogenase; NAD-linked isocitrate dehydrogenase; NAD-specific isocitrate dehydrogenase; isocitric acid dehydrogenase; isocitric dehydrogenase
Assembly: Heterooctamer

Tricarboxylic acid cycle enzyme which catalyzes the conversion of threo-Ds-isocitrate to alpha-ketoglutarate and carbon dioxide, important for regulatory control of mitochondrial energy metabolism. Allosterically regulated, activated by citrate and ADP, inhibited by ATP. There are two binding sites per tetramer for each of its ligands: isocitrate, Mn2+, NAD, ADP, NADH, and NADPH. During the oxidative decarboxylation, NAD reacts with Mn2+-isocitrate. The active sites are shared between the Mn2+-binding alpha and gamma subunits and between the NAD-binding alpha and beta subunits. The allosteric activator ADP has been found to be associated with only the beta and gamma subunits.

Properties: MW = 315kDa. The alpha and gamma subunits form a compact heterodimer with a pseudo two-fold symmetry and the heterodimer interface is mainly mediated by extensive hydrophilic and hydrophobic interactions. The active site is located in the cleft formed by domains of the alpha subunit and of the gamma subunit, and comprises of the binding sites for the metal ion, substrate isocitrate and coenzyme NAD. The allosteric site is located in the cleft formed by domains of the gamma subunit and a small domain of the alpha subunit, and comprises of the binding sites for the metal ion and activators citrate and ADP.

Gene Ontology: isocitrate dehydrogenase (NAD+) activity (GO:0004449); isocitrate dehydrogenase complex (NAD+) (GO:0045242); tricarboxylic acid cycle (GO:0006099); NAD binding (GO:0051287); mitochondrion (GO:0005739)

Components:
1. divalent metal cation (CHEBI:60240), 6 copies
2. Idh3g (Isocitrate dehydrogenase [NAD] subunit gamma 1, mitochondrial, UniProt P41565), 2 copies
3. Idh3b (Isocitrate dehydrogenase [NAD] subunit beta, mitochondrial, UniProt Q68FX0), 2 copies
4. Idh3a (Isocitrate dehydrogenase [NAD] subunit alpha, mitochondrial, UniProt Q99NA5), 4 copies

EC: 1.1.1.41
Rhea reactions: RHEA:23632
Evidence: biological system reconstruction evidence based on orthology evidence used in manual assertion (ECO:0005544)
References: PMID 14555658, PMID 28098230